CD59 (Homo sapiens): relations recorded in Comparative Toxicogenomics Database
Gene-to-gene relations here were derived automatically, often by joining two papers through a shared chemical. They need not mean that one gene acts on the other.

CD59 has its expression controlled by FGF2 [PMID 37664457]; INS [PMID 28628672]; NOG [PMID 27188386]; TGFB1 [PMID 30165855].
CD59 has its state changed by AKR1C3 [PMID 12361925, 17045307, 21910479]; AKR7A2 [PMID 12361925, 17045307, 21910479]; ALB [PMID 11961005, 12361925, 17045307]; ALOX5 [PMID 10698703, 12361925, 17045307]; AOC3 [PMID 12361925, 16081681, 17045307]; APP [PMID 12192006, 12361925, 17045307, 24276282]; ATP7A [PMID 12361925, 17045307, 29058724]; CAT [PMID 7491977, 9825118, 11297530, 11641398, 12361925, 17045307 and 8 more]; CSF2 [PMID 12361925, 17045307, 37871686]; CXCL8 [PMID 17045307, 28238931]; CYP1A1 [PMID 12361925, 17045307, 25061110]; CYP1A2 [PMID 12361925, 17045307, 25061110]; CYP2C9 [PMID 12361925, 17045307, 25061110]; CYP2D6 [PMID 12361925, 17045307, 25061110]; CYP2E1 [PMID 12361925, 17045307, 25061110]; CYP3A4 [PMID 12361925, 17045307, 25061110]; CYP4A11 [PMID 12361925, 17045307, 25061110]; DCXR [PMID 12361925, 17045307, 28595002]; GPX1 [PMID 8824885, 12361925, 17045307]; HSPA1A [PMID 17045307, 31730894]; HTN3 [PMID 12361925, 17045307, 18975018]; IAPP [PMID 12361925, 17045307, 23793354]; IFNG [PMID 12361925, 17045307, 24518246]; IGF1 [PMID 12361925, 17045307, 22843358]; IL13 [PMID 12361925, 17045307, 24518246].
CD59 has its state changed by IL1B [PMID 10802230, 12361925, 17045307]; INS [PMID 12361925, 17045307, 22031853]; NQO1 [PMID 9343371, 12361925, 15044633, 17045307]; POR [PMID 12361925, 17045307, 20561902, 21215309, 25061110, 27558805 and 1 more]; PRDX1 [PMID 12361925, 17045307]; PRKCD [PMID 12361925, 17045307, 25523949]; PRNP [PMID 12361925, 17045307, 17112476]; SELENBP1 [PMID 12361925, 15033018, 29255262]; SIRT6 [PMID 12361925, 17045307, 36356655]; SLC22A1 [PMID 17045307, 19357179]; SLC22A2 [PMID 17045307, 19357179]; SLC22A3 [PMID 17045307, 19357179]; SLC45A4 [PMID 12361925, 17045307, 29058724]; SNCA [PMID 12361925, 17045307]; SOD1 [PMID 8824885, 12361925, 17045307]; SOD2 [PMID 10464329, 11297530, 12361925, 12538496, 16162655, 16910777 and 6 more]; TNF [PMID 7534305, 9374527, 10802230, 12361925, 12723939, 17045307 and 2 more]; VEGFA [PMID 12361925, 17045307, 31162603].
CD59 is affected by (S)-colchicine [PMID 17045307]; 1,1,2,2-tetrachloroethane [PMID 17045307]; 17beta-estradiol [PMID 30165855]; 2,2',4,4'-Tetrabromodiphenyl ether [PMID 19095052]; 2,3,7,8-tetrachlorodibenzodioxine [PMID 22574217, 34747641]; 2-amino-14,16-dimethyloctadecan-3-ol [PMID 32044396]; 2-naphthylamine [PMID 18247414]; 3-isobutyl-1-methyl-7H-xanthine [PMID 28628672]; 3-methylcholanthrene [PMID 17045307]; 4,4'-sulfonyldiphenol [PMID 28628672]; Arsenic [PMID 25304211]; Bisphenol B [PMID 34186270]; CGP 52608 [PMID 28238834]; Enterolactone [PMID 19167446]; Lactic Acid [PMID 30851411]; N(alpha)-methyl-L-tryptophan [PMID 31054353]; N-ethyl-N-nitrosourea [PMID 17045307]; N-methyl-N'-nitro-N-nitrosoguanidine [PMID 17045307]; Nicotine [PMID 18247414]; S-butyl-DL-homocysteine (S,R)-sulfoximine [PMID 15033018]; aflatoxin B1 [PMID 20106945]; all-trans-retinoic acid [PMID 33167477]; aristolochic acid A [PMID 33212167]; benzene [PMID 16188091]; benzo[a]pyrene [PMID 17045307, 18247414, 27901495, 30157460].
CD59 is affected by benzo[a]pyrene diol epoxide I [PMID 19150397]; bisphenol A [PMID 29275510, 34947998]; bisphenol F [PMID 34186270]; butanal [PMID 26079696]; cadmium atom [PMID 35301059]; caffeine [PMID 31195006]; calcitriol [PMID 21592394]; cannabidiol [PMID 27932991]; cisplatin [PMID 21826740, 24798381, 27392435]; copper(II) sulfate [PMID 19549813]; coumestrol [PMID 19167446]; crocidolite asbestos [PMID 12361925, 15033018]; cyclosporin A [PMID 20106945, 25562108, 27989131]; dexamethasone [PMID 28628672]; dicrotophos [PMID 28302478]; dimethyl sulfoxide [PMID 12361925, 15033018]; dorsomorphin [PMID 27188386]; doxorubicin [PMID 29385562, 29803840]; ethidium [PMID 17045307]; ethyl methanesulfonate [PMID 17045307]; etoposide [PMID 21826740]; gallic acid [PMID 34408198]; hydrogen peroxide [PMID 12361925, 17045307]; indometacin [PMID 28628672]; ivermectin [PMID 32959892].
CD59 is affected by lead diacetate [PMID 17045307]; lead(0) [PMID 28903495]; methyl methanesulfonate [PMID 23649840]; mitomycin C [PMID 17045307]; ozone [PMID 35430440]; paracetamol [PMID 22230336]; phenylmercury acetate [PMID 26272509, 27188386]; quercetin [PMID 21632981]; rotenone [PMID 29955902]; sodium arsenite [PMID 17045307, 25879800]; temozolomide [PMID 31758290]; testosterone [PMID 21592394]; valproic acid [PMID 23179753, 23665938, 27188386, 29154799]; zoledronic acid [PMID 24714768].
CD59 is in a complex with RORA.